(R)-2-aza-beta-tyrosine:[peptidyl-carrier protein] ligase (AMP-forming)
KEGG reaction R11392

Equation
ATP + (R)-2-Aza-beta-tyrosine + Peptidyl-carrier protein <=> AMP + Diphosphate + (R)-2-Aza-beta-tyrosyl-[pcp]

Compounds
* ATP (C00002, C10H16N5O13P3)
* Diphosphate (C00013, H4P2O7)
* AMP (C00020, C10H14N5O7P)
* Peptidyl-carrier protein (C21097, HSR)
* (R)-2-Aza-beta-tyrosine (C21326, C8H10N2O3)
* (R)-2-Aza-beta-tyrosyl-[pcp] (C21327, C8H9N2O2SR)

Substrate-product pairs
* (R)-2-Aza-beta-tyrosine / (R)-2-Aza-beta-tyrosyl-[pcp] (RC00014)
* Peptidyl-carrier protein / (R)-2-Aza-beta-tyrosyl-[pcp] (RC00039)

Pathways
* Biosynthesis of enediyne antibiotics (map01059)
* Metabolic pathways (map01100)
* Biosynthesis of secondary metabolites (map01110)

Modules
* Kedarcidin 2-aza-3-chloro-beta-tyrosine moiety biosynthesis, azatyrosine => 2-aza-3-chloro-beta-tyrosyl-PCP (M00832)

Enzymes
* (EC 6.2.1.-)

Orthologs
* (R)-2-aza-beta-tyrosine adenylation enzyme (kedY1, K21228)
